Methylglyoxal degradation in Xylella fastidiosa (strain 9a5c)

Class: Secondary metabolite metabolism

Sub-pathway: (R)-lactate from methylglyoxal
Step 2 of 2: Hydroxyacylglutathione hydrolase, gene gloB (XF_2160), UniProt Q9PBI4, EC 3.1.2.6
  an S-(2-hydroxyacyl)glutathione + H2O = a 2-hydroxy carboxylate + glutathione + H(+) [RHEA:21864]
  Cofactors: Zn(2+)
  Evidence for the pathway: by sequence model
